This study
Targeting PRKCN, an Essential Driver Orchestrating mTOR‐IRF4 Axis Independently of Kinase Activity, in Multiple Myeloma. Koukou Tang, et al. Adv Sci (Weinh). 2026 Apr;13(21). PMC13073330, F9

Schematic diagram of this study. The hypothetical molecular mechanism model underlying aberrant expression or activation of PRKCN as well as PRKCN‐triggered mTOR‐IRF4 axis in MM. PRKCN is highly expressed as a SE‐associated gene and is transactivated via SE and promoter binding by overactivated NF‐κB signaling existing intrinsically or exogenously provoked by TNF‐α secreted by BMSCs. Upon trans‐phosphorylation at its activation loop, PRKCN may directly bind mTOR to trigger activation of both mTORC1 and mTORC2 signaling pathways in the kinase activity‐independent but activation loop phosphorylation‐dependent fashion. The activated mTORC1 and mTORC2 signaling pathways subsequently increase the expression of the essential mediators such as c‐MYC at the post‐transcriptionally levels, which in turn transcriptionally induces expression of IRF4 as a master regulator of MM cell growth and survival. In addition, PRKCN may negatively modulate type I IFN signaling partly through IRF4‐mediated transcriptional repression and impair the susceptibility to IFN treatment. Meanwhile, IRF4 reciprocally drives PRKCN transcription via SE binding, forming an auto‐regulatory circuit to further amplify the impact. The orally bioavailable inhibitor CRTCRT0066101 diminishes PRKCN expression, impedes the activation loop phosphorylation of PRKCN and disrupts the mTOR‐IRF4 axis, thereby exerting robust anti‐MM efficacy. (Schematic diagram was created with Figdraw.)

Text mining of the figure suggests these Homo sapiens genes: TRADD, RIPK1, TNF, MTOR, TRAF2, TRAF5, IRF4, IFIT3, IFITM1, IFITM2, MX1
